# LexA regulon

Organism: Mycobacterium marinum M
Source: RegPrecise 3
Regulator type: Transcription factor
Regulation mode: repressor
Size: 13 genes in 9 operons
Method: comparative genomics reconstruction; positions are relative to the first gene's start codon

Regulated operons:
- dnaE2. Site: TCGAACATATTTTCGA at -28 (score 5.4). Genes: dnaE2 (MMAR_1158): DNA polymerase III alpha subunit (EC 2.7.7.7).
- Rv3074. Site: TCGAACACATGTTCGA at -8 (score 5.9). Genes: Rv3074 (MMAR_1584): Conserved hypothetical protein.
- Rv0336. Site: TCGAATGTATGTTCGA at -8 (score 5.1). Genes: Rv0336 (MMAR_5187): Conserved hypothetical protein.
- alkB. Site: TCGAACTGATGTGCGA at -8 (score 5.2). Genes: alkB (MMAR_4493): DNA repair system specific for alkylated DNA.
- splB. Site: TCGAACTAGTGTTCGA at -25 (score 5.4). Genes: splB (MMAR_2148): DNA repair photolyase.
- ruvC-ruvA-ruvB. Site: TCGAACAATTGTTCGG at -46 (score 5.3). Genes: ruvC (MMAR_2109): Crossover junction endodeoxyribonuclease RuvC (EC 3.1.22.4); ruvA (MMAR_2110): Holliday junction DNA helicase RuvA; ruvB (MMAR_2111): Holliday junction DNA helicase RuvB.
- Rv3395c-COG0389. Site: TCGAACATACTTTCGA at -51 (score 5.2). Genes: Rv3395c (MMAR_1150): Recombinase-like hypothetical protein; COG0389 (MMAR_1151): DNA polymerase-like protein PA0670.
- recA-recX. Site: TCGAACAGATGTTCGG at -121 (score 5.5). Genes: recA (MMAR_1977): Recombinase A; recX (MMAR_1978): Regulatory protein RecX.
- lexA. Sites: TCGCTCAAGTGTTCGA at -282 (score 5.1); TCGCTCACGTGTTCGA at -258 (score 5.2); TCGAACACATGTTTGA at -48 (score 5.6). Genes: lexA (MMAR_1992): SOS-response repressor and protease LexA (EC 3.4.21.88).

Biological process: SOS response
Effector: DNA damage
Regulator family: LexA
Regulator locus tag: MMAR_1992
Regulog: LexA - Mycobacteriaceae
